# 1,4-Dichlorobenzene
KEGG compound C07092
Also called: p-Dichlorobenzene

Properties:
- Formula: C6H4Cl2
- Exact mass: 145.9690
- Mol weight: 147.00

Reactions:
- 1,4-Dichlorobenzene + Oxygen + NADH + H+ <=> 3,6-Dichloro-cis-1,2-dihydroxycyclohexa-3,5-diene + NAD+ (R05429, EC 1.14.12.26)
- 1,2,4-Trichlorobenzene <=> 1,4-Dichlorobenzene (R06849)
- 1,4-Dichlorobenzene <=> Chlorobenzene (R06850)

Pathways:
- Chlorocyclohexane and chlorobenzene degradation (map00361)
- Metabolic pathways (map01100)
- Microbial metabolism in diverse environments (map01120)
- Degradation of aromatic compounds (map01220)

Classification:
- Pesticides > Pesticides > Others > Fumigant

Cross-references:
- CAS: 106-46-7
- PubChem: 9303
- NIKKAJI: J4.033I
